Regulon: NrdR regulon
Species: Burkholderia sp. 383
Database: RegPrecise 3
Biological process: Deoxyribonucleotide biosynthesis
Effector: Deoxyribonucleotides
Regulator family: NrdR
Regulator locus tag: Bcep18194_A3896
Regulog: NrdR - Burkholderia
Regulator type: Transcription factor
Regulation mode: repressor
Size: 2 genes in 1 operons
Method: comparative genomics reconstruction; positions are relative to the first gene's start codon

Regulated operons:
- nrdA-nrdB. Sites: CCACTATACTTGGTGC at -334 (score 5.7); GTACTAGATATAGTGT at -303 (score 5.3). Genes: nrdA (Bcep18194_A3679): Ribonucleotide reductase of class Ia (aerobic), alpha subunit (EC 1.17.4.1); nrdB (Bcep18194_A3680): Ribonucleotide reductase of class Ia (aerobic), beta subunit (EC 1.17.4.1).
